ATP1A4 (Homo sapiens): relations recorded in PathBank
The pairs below are inferred automatically from reactions and complexes. Any citations are for those, not for the pair itself.

ATP1A4 catalyses a step that follows the step catalysed by SLC5A5 [PMID 1372904, 2430951, 2477373, 2490366, 2559024, 2838329 and 25 more].
ATP1A4 catalyses a step that precedes the step catalysed by SLC6A2 [PMID 2008212, 2430951, 2477373, 2559024, 2838329, 8798450 and 14 more]; SLC6A3 [PMID 2430951, 2477373, 2559024, 2838329, 8798450, 8833915 and 14 more]; SLC6A4 [PMID 2430951, 2477373, 2559024, 2838329, 7681602, 8798450 and 14 more].